Pathway figure: Comparison of fluxes of central carbon metabolism determined by MFA and predicted from a genome-scale metabolic model
Paper: A Genome-Scale Metabolic Model Accurately Predicts Fluxes in Central Carbon Metabolism under Stress Conditions. Thomas C.R. Williams, et al. Plant Physiol. 2010 Sep;154(1):311-323. PMC2938150, F3
Text mining of the figure suggests these Homo sapiens genes: TK1, TK2, GAPDH, PEPC, CS

Caption: Comparison of fluxes of central carbon metabolism determined by MFA and predicted from a genome-scale metabolic model. The metabolic diagram shows the reactions of glycolysis, the oxidative pentose phosphate pathway, and the TCA cycle. Each reaction is numbered, cross-referencing , and each bar graph showing flux values (in mmol d−1 L−1 cell culture) is labeled with the corresponding reaction number. Metabolites are as follows: G6P, Glc 6-P; F6P, Fru 6-P; GL6P, gluconate 6-phosphate; PenP, pentose phosphate; F-1,6-BP, Fru 1,6-bisP; 3-PGA, 3 phosphoglyceric acid; 2-PGA, 2 phosphoglyceric acid. Enzymes are as follows: (1) G6P DH, Glc 6-P dehydrogenase; (2) PGDL, 6-phosphogluconolactonase; (3) PGDH, 6-phosphogluconate dehydrogenase; (4) PFK, phosphofructokinase; (5) TK1, transketolase 1; (6) TK2, transketolase 2; (7) TA, transaldolase; (8) ALD, aldolase; (9) TIM, triosphosphate isomerase; (10) GAPDH, glyceraldehyde 3-phosphate dehydrogenase; (11) PGK, phosphoglycerate kinase; (12) PGM, phosphoglyceromutase; (13) enolase; (14) PEPC, phosphoenolpyruvate carboxylase; (15) PK, pyruvate kinase; (16) ME (NADP), NADP-dependent malic enzyme; (17) PDH, pyruvate dehydrogenase; (18) CS, citrate synthase; (19) MDH, malate dehydrogenase; (20) Acon, aconitase; (21) Fum, fumarase; (22) ICDH, isocitrate dehydrogenase; (23) SDH, succinate dehydrogenase; (24) αKGDH, α-ketoglutarate dehydrogenase.
